Possible Homo sapiens genes, matched automatically to the figure's text: TG, KDR, NLK

Caption: The regulation of rhein on the crosstalk of MAPK signaling pathway. The MAPK signaling pathway is activated by the membrane receptors of several pathways, and then its downstream pathways are regulated. Rhein acts on multiple sites of these pathways to exert the extensive and effective pharmacological activity. The protein marked with star is the target of rhein. Red and green star represent negative and positive regulation, respectively.
Paper: A Comprehensive and System Review for the Pharmacological Mechanism of Action of Rhein, an Active Anthraquinone Ingredient. Hao Sun, et al. Front Pharmacol. 2016;7:247. PMC4987408, F3
Pathway figure: Regulation of rhein on the crosstalk of MAPK signaling pathway
